Text mining of the figure suggests these Mus musculus genes: Om, Cd36, fa, Acy1, Cpt2, H20

Caption: Metabolism of energetic substrates in kidney cells. The basal and insulin-dependent glucose uptake into kidney cells is mediated by the Glucose Transporters (GLUT) 1 and 4. Free fatty acids (FA) enters kidney cells by a route supported by the protein CD36, FA transport proteins (FATPs) [], and FA binding proteins (FABPs) []. FA uptake by kidney cells is not hormonally regulated and driven by their circulating availability. Glucose follows multiple metabolic pathways including glycolysis, glycogen synthesis (glycogenogenesis), polyol pathway (with sorbitol and fructose formation), conversion to either diacylglycerol (DAG) to activate protein kinases or to dicarbonyls (i.e., methylglyoxal) to form advanced glycation end products (AGE), and is shuttled into the hexosamine biosynthetic or pentose phosphate pathways. Pyruvate is either converted to lactate (aerobic glycolysis []) or transported into mitochondria via a mitochondrial pyruvate carrier to be converted by pyruvate dehydrogenase (PDH) to acetyl-CoA (AcCoA) for the tricarboxylic acid (TCA) cycle. For simplicity, extramitochondrial glucose fluxes are not shown in detail. After entry into the cell, long chain FAs are activated to FA-CoA that is either esterified as triacylglycerol (stored in the cytosol, not shown) or enter the mitochondria via carnitine palmitoyltransferases (CPT1 and 2) to be oxidized. The end products of each FA β-oxidation cycle are NADH, FADH2, and acetyl-CoA, which are further oxidized by the electron transport chain (ETC) complexes or TCA, respectively, ultimately leading to ATP synthesis via mitochondrial oxidative phosphorylation. Mitochondrial oxidative phosphorylation is the main ATP provider. While electrons are transferred from the reducing equivalents, NADH and FADH2, to oxygen by the ETC complexes, an electrochemical gradient is built across the mitochondrial inner membrane (IM), which is used by the ATP synthase (complex V) to form ATP. OM: outer membrane; IMS: intermembrane space.
Paper: Mitochondria in Diabetic Kidney Disease. Amna Ayesha Ahmad, et al. Cells. 2021 Nov;10(11):2945. PMC8616075, F2
Pathway figure: Mitochondria in Diabetic Kidney Disease
